NEURAL TUBE DEFECTS, SUSCEPTIBILITY TO
Organism: Homo sapiens
Source: DisGeNet, disease

Members (6):
- CELSR1, DACT1, PARD3, SCRIB, VANGL1, VANGL2